Organism: not recorded

Reactions catalysed:
Ferredoxin-1, chloroplastic + NADP => Hydrogen Ion + NADPH + Ferredoxin-1, chloroplastic
NADP + Hydrogen Ion => NADPH

Enzyme or complex: Ferredoxin--NADP reductase (Solyc02g024050.2, UniProt K4B553)